Ropivacaine
Rattus norvegicus, Comparative Toxicogenomics Database, MeSH D000077212

Ropivacaine results in increased expression of mRNA:
- Bax, Casp3, Tp53 (PMID 34091999)

Ropivacaine results in increased expression of protein:
- Bax, Tp53 (PMID 34091999)

Ropivacaine results in decreased expression of mRNA:
- Bcl2 (PMID 34091999)

Ropivacaine results in decreased expression of protein:
- Bcl2 (PMID 34091999)

Ropivacaine results in increased cleavage of protein:
- Casp3 (PMID 34091999)

Ropivacaine results in decreased activity of protein:
- Slc25a29 (PMID 35135371)

Interactions in context:
- pifithrin inhibits the reaction [Ropivacaine results in increased expression of BAX mRNA] (PMID 34091999)
- pifithrin inhibits the reaction [Ropivacaine results in increased expression of BAX protein] (PMID 34091999)
- pifithrin inhibits the reaction [Ropivacaine results in decreased expression of BCL2 mRNA] (PMID 34091999)
- pifithrin inhibits the reaction [Ropivacaine results in decreased expression of BCL2 protein] (PMID 34091999)
- pifithrin inhibits the reaction [Ropivacaine results in increased cleavage of CASP3 protein] (PMID 34091999)
- pifithrin inhibits the reaction [Ropivacaine results in increased expression of CASP3 mRNA] (PMID 34091999)
- Emulsions inhibits the reaction [Ropivacaine results in decreased activity of SLC25A29 protein] (PMID 35135371)
- pifithrin inhibits the reaction [Ropivacaine results in increased expression of TP53 mRNA] (PMID 34091999)
- pifithrin inhibits the reaction [Ropivacaine results in increased expression of TP53 protein] (PMID 34091999)

Effects on cell and tissue processes:
- pifithrin inhibits the reaction [Ropivacaine results in increased apoptotic process], in Spinal Cord (PMID 34091999)
- Ropivacaine results in increased apoptotic process, in Spinal Cord (PMID 20014599, 34091999)
- pifithrin inhibits the reaction [Ropivacaine results in decreased cellular metabolic process], in PC12 Cells (PMID 34091999)
- Ropivacaine results in decreased cellular metabolic process, in PC12 Cells (PMID 34091999)
- pifithrin inhibits the reaction [Ropivacaine results in decreased detection of mechanical stimulus involved in sensory perception of pain], in Foot (PMID 34091999)
- Ropivacaine results in decreased detection of mechanical stimulus involved in sensory perception of pain, in Foot (PMID 34091999)
- Ropivacaine affects potassium ion homeostasis, in Liver (PMID 16428545)
- pifithrin inhibits the reaction [Ropivacaine affects regulation of mitochondrial membrane potential], in PC12 Cells, Mitochondria (PMID 34091999)
- Ropivacaine affects regulation of mitochondrial membrane potential, in PC12 Cells, Mitochondria (PMID 34091999)
- Ropivacaine affects regulation of oxygen metabolic process, in Liver (PMID 16428545)
- pifithrin inhibits the reaction [Ropivacaine results in decreased transmission of nerve impulse], in Sciatic Nerve (PMID 34091999)
- Ropivacaine results in decreased transmission of nerve impulse, in Sciatic Nerve (PMID 34091999)
- Ropivacaine inhibits the reaction [15-Hydroxy-11 alpha,9 alpha-(epoxymethano)prosta-5,13-dienoic Acid results in increased vasoconstriction], in Lung (PMID 10746533)
